Pathway: phosphatidylcholine biosynthesis
Organism: Ajellomyces dermatitidis (strain ER-3 / ATCC MYA-2586) (Blastomyces dermatitidis)

Class: Phospholipid metabolism

Member: Phosphatidylethanolamine N-methyltransferase, gene CHO2, UniProt C5GN10, EC 2.1.1.17
  a 1,2-diacyl-sn-glycero-3-phosphoethanolamine + S-adenosyl-L-methionine = a 1,2-diacyl-sn-glycero-3-phospho-N-methylethanolamine + S-adenosyl-L-homocysteine + H(+) [RHEA:11164]
  Location: Endoplasmic reticulum membrane; Multi-pass membrane protein
  Function: Catalyzes the first step of the methylation pathway of phosphatidylcholine biosynthesis, the SAM-dependent methylation of phosphatidylethanolamine (PE) to phosphatidylmonomethylethanolamine (PMME).
  Evidence for the pathway: by sequence model
